Pathway figure: Opposing Effects of Fasting Metabolism on Tissue Tolerance in Bacterial and Viral Inflammation
Paper: Opposing Effects of Fasting Metabolism on Tissue Tolerance in Bacterial and Viral Inflammation. Andrew Wang, et al. Cell. ;166(6):1512-1525.e12. PMC5555589, F7
Possible Homo sapiens genes, matched automatically to the figure's text: HDAC1, DDIT3, IFNA1, HDAC3, HDAC2, HDAC8, IRF6, IFNAR1

Caption: (A) Glucose inhibits PPARα-dependent ketogenesis and cellular adaptation programs required for tissue tolerance during LPS and Listeria-mediated (bacterial) inflammation. Ketones act as fuel source and as HDACi allowing for cellular and tissue adaptation. Inhibition of glucose utilization during bacterial inflammation with 2DG protects against tissue dysfunction and organismal mortality.(B) Glucose utilization is required for adaptation to Poly(I:C) and influenza mediated (viral) sepsis. Viral inflammation activates ER stress and the unfolded protein response (UPR) downstream of type I interferon signaling through IFNaR. Inhibition of glucose utilization in viral inflammation with 2DG enhances ER stress through a CHOP-dependent pathway leading to tissue dysfunction and death.
